# Betamethasone
Organism: Homo sapiens

Receptors in cell-cell communication lists:
NR3C1 (Glucocorticoid receptor): listed by MetaLinksDB; metabolite activation; metabolite binding; score 942
NR3C2 (Mineralocorticoid receptor): listed by MetaLinksDB; metabolite activation; score 700